CtoA, Halogenase (MITE MITE0000192; uniprot A0A0M4KXQ6, genpept ALD83700.1)

Organism: Sorangium cellulosum
Cluster: chlorotonil A (MIBiG BGC0001299)
Cofactors: FAD

Reaction 1: halogenation. Dichlorination of chlorotonil precursor.
  CC1=C[C@@H](C)[C@H]2[C@@H]3C(=O)CC(=O)CC(=O)O[C@@H](C)C=CC=C[C@@H](C)[C@@H]3C=C[C@@H]2C1 => CC1=C[C@@H](C)[C@H]2[C@@H]3C(=O)C(Cl)(Cl)C(=O)CC(=O)O[C@@H](C)C=CC=C[C@@H](C)[C@@H]3C=C[C@@H]2C1 (Dichlorenation of chlorotonil A precursor. Requires an unmethylated C2.) [intermediate]
  reaction SMARTS: [#6:1]-[#6:2]1-[#6:29]-[#6@@:28]2-[#6@:6](-[#6@:7]3-[#6@@:25](\[#6:26]=[#6:27]\2)-[#6@:23](\[#6:24])-[#6:22]=[#6:21]-[#6:20]=[#6:19]-[#6@:17](/[#6:18])-[#8:16]-[#6:14](=[#8:15])-[#6:13]-[#6:11](=[#8:12])-[#6:10]-[#6:8]\3=[#8:9])/[#6@:4](/[#6:5])-[#6:3]=1>>[#6:1]-[#6:2]1-[#6:29]-[#6@@:28]2-[#6@:6](-[#6@:7]3-[#6@@:25](\[#6:26]=[#6:27]\2)-[#6@:23](\[#6:24])-[#6:22]=[#6:21]-[#6:20]=[#6:19]-[#6@:17](/[#6:18])-[#8:16]-[#6:14](=[#8:15])-[#6:13]-[#6:11](=[#8:12])-[#6:10](-[Cl])(-[Cl])-[#6:8]\3=[#8:9])/[#6@:4](/[#6:5])-[#6:3]=1
  evidence: Inference from genomic data and chemical structure; doi:10.1021/acschembio.5b00523
Reaction 2: halogenation. Dichlorination of chlorotonil precursor.
  CC1=C[C@@H](C)[C@H]2[C@@H]3C(O)=CC(=O)CC(=O)O[C@@H](C)C=CC=C[C@@H](C)[C@@H]3C=C[C@@H]2C1 => CC1=C[C@@H](C)[C@H]2[C@@H]3C(=O)C(Cl)(Cl)C(=O)CC(=O)O[C@@H](C)C=CC=C[C@@H](C)[C@@H]3C=C[C@@H]2C1 (Dichlorenation of chlorotonil A precursor. Requires an unmethylated C2.) [intermediate]
  reaction SMARTS: [#6:1]-[#6:2]1-[#6:29]-[#6@@:28]2-[#6@:6](-[#6@:7]3-[#6@@:25](\[#6:26]=[#6:27]\2)-[#6@:23](\[#6:24])-[#6:22]=[#6:21]-[#6:20]=[#6:19]-[#6@:17](/[#6:18])-[#8:16]-[#6:14](=[#8:15])-[#6:13]-[#6:11](=[#8:12])-[#6:10]=[#6:8]\3-[#8:9])/[#6@:4](/[#6:5])-[#6:3]=1>>[#6:1]-[#6:2]1-[#6:29]-[#6@@:28]2-[#6@:6](-[#6@:7]3-[#6@@:25](\[#6:26]=[#6:27]\2)-[#6@:23](\[#6:24])-[#6:22]=[#6:21]-[#6:20]=[#6:19]-[#6@:17](/[#6:18])-[#8:16]-[#6:14](=[#8:15])-[#6:13]-[#6:11](=[#8:12])-[#6:10](-[Cl])(-[Cl])-[#6:8]\3=[#8:9])/[#6@:4](/[#6:5])-[#6:3]=1
  evidence: Inference from genomic data and chemical structure; doi:10.1021/acschembio.5b00523
Reaction 3: halogenation. Dichlorination of chlorotonil precursor.
  CC1=C[C@@H](C)[C@H]2[C@@H]3C(=O)C=C(O)CC(=O)O[C@@H](C)C=CC=C[C@@H](C)[C@@H]3C=C[C@@H]2C1 => CC1=C[C@@H](C)[C@H]2[C@@H]3C(=O)C(Cl)(Cl)C(=O)CC(=O)O[C@@H](C)C=CC=C[C@@H](C)[C@@H]3C=C[C@@H]2C1 (Dichlorenation of chlorotonil A precursor. Requires an unmethylated C2.) [intermediate]
  reaction SMARTS: [#6:1]-[#6:2]1-[#6:29]-[#6@@:28]2-[#6@:6](-[#6@:7]3-[#6@@:25](\[#6:26]=[#6:27]\2)-[#6@:23](\[#6:24])-[#6:22]=[#6:21]-[#6:20]=[#6:19]-[#6@:17](/[#6:18])-[#8:16]-[#6:14](=[#8:15])-[#6:13]-[#6:11](-[#8:12])=[#6:10]-[#6:8]\3=[#8:9])/[#6@:4](/[#6:5])-[#6:3]=1>>[#6:1]-[#6:2]1-[#6:29]-[#6@@:28]2-[#6@:6](-[#6@:7]3-[#6@@:25](\[#6:26]=[#6:27]\2)-[#6@:23](\[#6:24])-[#6:22]=[#6:21]-[#6:20]=[#6:19]-[#6@:17](/[#6:18])-[#8:16]-[#6:14](=[#8:15])-[#6:13]-[#6:11](=[#8:12])-[#6:10](-[Cl])(-[Cl])-[#6:8]\3=[#8:9])/[#6@:4](/[#6:5])-[#6:3]=1
  evidence: Inference from genomic data and chemical structure; doi:10.1021/acschembio.5b00523

References: doi:10.1021/acschembio.5b00523